MNXR97773: Poly-(3-hydroxyalkanoate) depolymerase

Reaction: Medium-chain length Polyhydroxyalkanoate growing. + (R)-Hydroxyoctanoyl-CoA = C8:0-Medium-chain length Polyhydroxyalkanoate. + CoA
Not balanced or not checked.

The same reaction in each source database:
- BiGG DPHAPC80: (R)-Hydroxyoctanoyl-CoA + Medium-chain length Polyhydroxyalkanoate growing. = Coenzyme A + C8:0-Medium-chain length Polyhydroxyalkanoate.
- BiGG PHAPC80: Coenzyme A + C8:0-Medium-chain length Polyhydroxyalkanoate. = (R)-Hydroxyoctanoyl-CoA + Medium-chain length Polyhydroxyalkanoate growing.
- ModelSEED rxn12765 (Poly-(3-hydroxyalkanoate) depolymerase; PHAPC80; Poly-(3-hydroxyalkanoate) polymerase): CoA + C8:0-Medium-chain length Polyhydroxyalkanoate. = Medium-chain length Polyhydroxyalkanoate growing. + (R)-Hydroxyoctanoyl-CoA
